Pathway: selenocysteinyl-tRNA(Sec) biosynthesis
Organism: Methanocorpusculum labreanum (strain ATCC 43576 / DSM 4855 / Z)

Class: Aminoacyl-tRNA biosynthesis

Sub-pathway: L-seryl-tRNA(Sec) from L-serine and tRNA(Sec)
Step 1 of 1: Serine--tRNA ligase, gene serS (Mlab_0710), UniProt A2SRC6, EC 6.1.1.11
  tRNA(Ser) + L-serine + ATP = L-seryl-tRNA(Ser) + AMP + diphosphate + H(+) [RHEA:12292]
  tRNA(Sec) + L-serine + ATP = L-seryl-tRNA(Sec) + AMP + diphosphate + H(+) [RHEA:42580]
  Location: Cytoplasm
  Function: Catalyzes the attachment of serine to tRNA(Ser). Is also able to aminoacylate tRNA(Sec) with serine, to form the misacylated tRNA L-seryl-tRNA(Sec), which will be further converted into selenocysteinyl-tRNA(Sec).
  Evidence for the pathway: by sequence model
